Curated chemical-gene interactions, Comparative Toxicogenomics Database
Organism: Homo sapiens

Interactions in context:
- the compound inhibits the reaction [Tetrachlorodibenzodioxin results in increased activity of CYP1A1 protein] (PMID 18493746)
- CYP3A4 protein results in increased metabolism of the compound (PMID 8555406)
- CYP3A5 protein results in increased metabolism of the compound (PMID 8555406)

Effects on cell and tissue processes:
- the compound affects gene expression, in Kidney (PMID 12819278)

Compound: hexachlorobutadiene (MeSH C001335)
